tollip (ZFIN:ZDB-GENE-030131-8820)
Organism: Danio rerio
Type: Gene Ontology causal activity model

Annotated activities:
- tollip acts causally upstream of or within negative regulation of Wnt signaling pathway [mutant phenotype: PMID 26110841]